Equation: 3-amino-2,3-dideoxy-scyllo-inosose + L-glutamine = 2-deoxystreptamine + 2-oxoglutaramate
Left side:
- 3-amino-2,3-dideoxy-scyllo-inosose [3-ammonio-2,3-dideoxy-scyllo-inosose(1+)]: CHEBI:65002; formula C6H12NO4, charge 1; SMILES [NH3+][C@H]1CC(=O)[C@H](O)[C@@H](O)[C@@H]1O
- L-glutamine [L-glutamine zwitterion]: CHEBI:58359; formula C5H10N2O3, charge 0; SMILES NC(=O)CC[C@H]([NH3+])C(=O)[O-]
Right side:
- 2-deoxystreptamine [2-deoxystreptamine(2+)]: CHEBI:65069; formula C6H16N2O3, charge 2; SMILES [NH3+][C@@H]1C[C@H]([NH3+])[C@@H](O)[C@H](O)[C@H]1O
- 2-oxoglutaramate: CHEBI:16769; formula C5H6NO4, charge -1; SMILES NC(=O)CCC(=O)C(=O)[O-]
Reaction SMILES (left to right): [NH3+][C@H]1CC(=O)[C@H](O)[C@@H](O)[C@@H]1O.NC(=O)CC[C@H]([NH3+])C(=O)[O-]>>[NH3+][C@@H]1C[C@H]([NH3+])[C@@H](O)[C@H](O)[C@H]1O.NC(=O)CCC(=O)C(=O)[O-]
Status: approved, chemically balanced.

Enzymes curated in Swiss-Prot (11 proteins, 8 organisms):
- Niallia circulans (Bacillus circulans): btrR (Q8G8Y2; experimental; PMID:12374384, PMID:12478783, PMID:15839685)
- Streptomyces kanamyceticus: kanD (Q6L733); kanB (Q6L739; experimental; PMID:19219581, PMID:21983602)
- Micromonospora echinospora (Micromonospora purpurea): gntA (Q6QVU4; by similarity); gtmD (Q70KD4)
- Streptoalloteichus tenebrarius (strain ATCC 17920 / DSM 40477 / JCM 4838 / CBS 697.72 / NBRC 16177 / NCIMB 11028 / NRRL B-12390 / A12253. 1 / ISP 5477) (Streptomyces tenebrarius): tobS2 (Q2MF12); tbmB (Q2MF17; by similarity)
- Streptomyces fradiae (Streptomyces roseoflavus): neoB (Q53U20; by similarity)
- Streptomyces lividus: livS (Q2MF71; by similarity)
- Streptomyces paromomycinus (Streptomyces rimosus subsp. paromomycinus): parS (Q2MFP2; by similarity)
- Streptomyces ribosidificus: rbmB (Q4R0W2; by similarity)

Literature: PMID:12478783, PMID:16506694, PMID:12374384, PMID:15827636

Enzyme classification: EC 2.6.1.101, L-glutamine:3-amino-2,3-dideoxy-scyllo-inosose aminotransferase
Cross-references: KEGG R08891; MetaCyc RXN-13119
Rhea entry RHEA:34151.
